Transport lipid in Plasmodium falciparum
Subsystem of Plata2010_P_falciparum_iTH366 (BioModels MODEL1007060000), a genome-scale metabolic model of Plasmodium falciparum. It holds 12 reactions.

1. PTD1INOt
   phosphatidyl 1D myo inositol [cytosol] <-> phosphatidyl 1D myo inositol [extraorganism]

2. Cholesterol efflux (ATP depedent)
   ATP_C10H12N5O13P3 [cytosol] + holesterol_C27H46O [cytosol] + H2O_H2O [cytosol] -> ADP_C10H12N5O10P2 [cytosol] + holesterol_C27H46O [extraorganism] + H_H [cytosol] + Phosphate_HO4P [cytosol]

3. PCt
   ATP_C10H12N5O13P3 [cytosol] + H2O_H2O [cytosol] + Phosphatidylcholine_C4040H7844N100O800P100 [cytosol] <-> ADP_C10H12N5O10P2 [cytosol] + H_H [cytosol] + Phosphatidylcholine_C4040H7844N100O800P100 [extraorganism] + Phosphate_HO4P [cytosol]

4. INSTt2r
   H_H [extraorganism] + myo Inositol [extraorganism] <-> H_H [cytosol] + myo Inositol [cytosol]

5. HDCAtr
   Hexadecanoate n C160 [extraorganism] <-> Hexadecanoate n C160 [cytosol]

6. HDCEAtr
   Hexadecenoate n C161 [extraorganism] <-> Hexadecenoate n C161 [cytosol]

7. Fatty acid transport via diffusion
   hexacosanoate n C260 [extraorganism] <-> hexacosanoate n C260 [cytosol]

8. OCDCAtr
   octadecanoate n C180 [extraorganism] <-> octadecanoate n C180 [cytosol]

9. OCDCEAtr
   octadecenoate n C181 [extraorganism] <-> octadecenoate n C181 [cytosol]

10. PEFLIP
   ATP_C10H12N5O13P3 [cytosol] + H2O_H2O [cytosol] + phosphatidylethanolamine_C3740H7244N100O800P100 [extraorganism] -> ADP_C10H12N5O10P2 [cytosol] + H_H [cytosol] + phosphatidylethanolamine_C3740H7244N100O800P100 [cytosol] + Phosphate_HO4P [cytosol]

11. Phosphatidylinositol N-acetylglucosaminyltransferase
   phosphatidylinositol + UDP N acetyl D glucosamine -> N-Acetyl-D-glucosaminylphosphatidylinositol_C17H29NO14PFULLRCO2FULLR2CO2 + H_H + UDP_C9H11N2O12P2  (cytosol)

12. XOLEST2te
   cholesterol_ester [extraorganism] <-> cholesterol_ester [cytosol]